Central insulin resistance as a common pathological feature in non-transgenic models of Parkinson's and Alzheimer's disease
Shared cerebral metabolic pathology in non-transgenic animal models of Alzheimer's and Parkinson's disease. Jelena Osmanovic Barilar, et al. J Neural Transm (Vienna). 2020;127(2):231-250. PMC7035309, Fig. 1

Proposed mechanism of central insulin resistance as a common pathological feature in non-transgenic models of Parkinson's and Alzheimer's disease. In 6-OHDA- and MPTP-induced PD models (a) impaired dopaminergic signalling is the predominating severe pathological event due to the selectivity of these compounds for entering DAT-expressing dopaminergic neurons. The extent of dopaminergic signalling impairment accompanied by dopaminergic neuronal loss (particularly in the substantia nigra pars compacta) is large enough to cause motoric dysfunction. The molecular mechanism(s) of toxicity is related to mitochondrial damage, generation of oxidative stress and proinflammatory cytokines which may further damage the respective neuron but also the neighbouring astrocytes. However, due to the dopamine—insulin interaction based on the co-expression of their major signalling parameters, disturbed dopamine signalling may be, to a lesser extent, transduced to insulin signalling downstream the insulin receptor pathway, as a secondary, collateral damage. The resulting insulin resistance may further lead to cognitive impairment, but also to the accumulation of Alzheimer’s (amyloid beta and hyperphosphorylated tau protein) and Parkinson’s (alpha-synuclein) pathological hallmarks. In the condition generated by STZ administration which induces Alzheimer’s disease (b), the insulin receptor and its signalling pathway are the primary, direct targets which lead to the insulin resistance state as a predominant pathological effect, both in neurons and neighbouring astrocytes expressing the targets. Therefore, it is to be expected that the extent of insulinergic signalling impairment is large (larger than induced by 6-OHDA/MPTP), because cognitive decline is pronounced, associated with pathological accumulation of the respective misfolded proteins. Damaged astrocytes can further destroy neighbouring neurons and vice versa, STZ-induced mitochondrial damage in the neuron can affect neighbouring astrocytes. In this scenario, due to the insulin–dopamine interplay, impaired insulin signalling can be transduced to dopaminergic signalling as a secondary, collateral damage (without severe dopaminergic neuronal loss), which can possibly be reflected in some motoric dysfunction expressed to a much lesser extent than in PD models. PD Parkinson's disease, AD Alzheimer's disease, 6-OHDA 6-hydroxydopamine, MPTP 1-methyl-4-phenyl-1,2,3,6-tetrahydropyridine, MPP+, 1-methyl-4-phenylpyridinium, STZ streptozotocin, Aβ amyloid β, α-Syn α-synuclein, DAT dopamine transporter, GLUT2 glucose transporter-2, IR insulin receptor, PI3K phosphatidylinositol-3 kinase, AKT protein kinase B, GSK3 glycogen synthase kinase-3, p-tau phospho tau protein, ROS reactive oxygen species, solid line direct effect, dashed line indirect effect
